MNXR205585: reaction in the MetaNetX namespace

Reaction: NADH (MNXM10) + diphosphate (MNXM11) + propanoyl-CoA (MNXM1364266) + 11'-Carboxy-alpha-chromanol (MNXM33074) + AMP (MNXM728294) + H2O2 (MNXM732620) = 13'-carboxy-alpha-tocopherol (MNXM33313) + ATP (MNXM3) + CoA (MNXM727276) + O2 (MNXM735438) + NAD(+) (MNXM8)
Not balanced or not checked.
Compounds:
- NADH (MNXM10; chebi:57945), C21H27N7O14P2, charge -2, SMILES NC(=O)C1=CN([C@@H]2O[C@H](COP(=O)([O-])OP(=O)([O-])OC[C@H]3O[C@@H](N4C=NC5=C4N=CN=C5N)[C@H](O)[C@@H]3O)[C@@H](O)[C@H]2O)C=CC1
- diphosphate (MNXM11; chebi:33019), HO7P2, charge -3, SMILES [H]OP(=O)([O-])OP(=O)([O-])[O-]
- propanoyl-CoA (MNXM1364266; chebi:57392), C24H36N7O17P3S, charge -4, SMILES CCC(=O)SCCNC(=O)CCNC(=O)[C@H](O)C(C)(C)COP(=O)([O-])OP(=O)([O-])OC[C@H]1O[C@@H](N2C=NC3=C2N=CN=C3N)[C@H](O)[C@@H]1OP(=O)([O-])[O-]
- 11'-Carboxy-alpha-chromanol (MNXM33074; chebi:172659), C26H42O4, charge 0, SMILES CC1=C(C)C2=C(CC[C@@](C)(CCC[C@@H](C)CCC[C@@H](C)CCC(=O)O)O2)C(C)=C1O
- AMP (MNXM728294; chebi:456215), C10H12N5O7P, charge -2, SMILES NC1=NC=NC2=C1N=CN2[C@@H]1O[C@H](COP(=O)([O-])[O-])[C@@H](O)[C@H]1O
- H2O2 (MNXM732620; chebi:16240), H2O2, charge 0, SMILES [H]OO[H]
- 13'-carboxy-alpha-tocopherol (MNXM33313; chebi:145207), C29H48O4, charge 0, SMILES CC1=C(C)C2=C(CC[C@](C)(CCC[C@@H](C)CCC[C@@H](C)CCCC(C)C(=O)O)O2)C(C)=C1O
- ATP (MNXM3; chebi:30616), C10H12N5O13P3, charge -4, SMILES NC1=NC=NC2=C1N=CN2[C@@H]1O[C@H](COP(=O)([O-])OP(=O)([O-])OP(=O)([O-])[O-])[C@@H](O)[C@H]1O
- CoA (MNXM727276; chebi:57287), C21H32N7O16P3S, charge -4, SMILES CC(C)(COP(=O)([O-])OP(=O)([O-])OC[C@H]1O[C@@H](N2C=NC3=C2N=CN=C3N)[C@H](O)[C@@H]1OP(=O)([O-])[O-])[C@@H](O)C(=O)NCCC(=O)NCCS
- O2 (MNXM735438; chebi:15379), O2, charge 0, SMILES O=O
- NAD(+) (MNXM8; chebi:57540), C21H26N7O14P2, charge -1, SMILES NC(=O)C1=CC=C[N+]([C@@H]2O[C@H](COP(=O)([O-])OP(=O)([O-])OC[C@H]3O[C@@H](N4C=NC5=C4N=CN=C5N)[C@H](O)[C@@H]3O)[C@@H](O)[C@H]2O)=C1

The same reaction in each source database:
- VMH HMR_6482: Water + O2 + h + Nicotinamide adenine dinucleotide + Coenzyme A + ATP + 13-carboxy-alpha-tocopherol => Nicotinamide adenine dinucleotide - reduced + Propanoyl-CoA + AMP + Diphosphate + Hydrogen peroxide + 11-Carboxy-alpha-chromanol + hydroxide ion
